MNXR132561: prolyl oligopeptidase

Reaction: coumarin 120 (MNXM16857) + Z-Gly-Pro (MNXM63707) = Z-Gly-Pro-AMC (MNXM169430) + H2O (WATER)
Mass and charge balanced.
EC numbers: 3.4.21.26 (prolyl oligopeptidase)

The same reaction in each source database:
- SABIO-RK 14033: H2O + Z-Gly-Pro-AMC = NH2Mec + Z-Gly-Pro
